One subsystem of iAM_Pv461, a genome-scale metabolic model of Plasmodium vivax Sal-1: 3 reactions.
The model file names no subsystems; reactions are grouped by the subsystem or pathway that their identifiers have in BiGG, VMH, KEGG or MetaCyc, so a group may be only a fragment of its pathway.

- H2O [cytosol] <=> H2O [golgi apparatus]. H2O transport, Golgi apparatus, no gene assigned.
- Choline phosphate [cytosol] <=> Choline phosphate [golgi apparatus]. Choline phosphate intracellular transport, no gene assigned.
- H+ [golgi apparatus] <=> H+ [cytosol]. Proton transport, Golgi, no gene assigned.

Subsystem: Transport, Golgi Apparatus